OR4M2 (olfactory receptor, family 4, subfamily M, member 2)
Signalling relations curated in SPIKE. Organism: Homo sapiens.

- Member of: Olfactory receptors-F4 (family)